ScrR regulon
Staphylococcus haemolyticus JCSC1435, RegPrecise 3

Biological process: Sucrose utilization
Effector: Sucrose-6-phosphate
Regulator family: LacI
Regulator locus tag: SH0990
Regulog: ScrR - Staphylococcaceae
Regulator type: Transcription factor
Regulation mode: repressor
Size: 3 genes in 2 operons
Method: comparative genomics reconstruction; positions are relative to the first gene's start codon

Regulated operons:
- scrB-scrK. Site: CTATGGAACCGATACCATAA at -72 (score 5.7). Genes: scrB (SH0991): sucrose-6-phosphate hydrolase; scrK (SH0992): fructokinase.
- scrA. Sites: TTTTGGAACCGGTTACAATG at -65 (score 6); AAATAGAACCGGTTCCATTG at -37 (score 5.5). Genes: scrA (SH0671): PTS system sucrose-specific IIBC component.
